Ligand: saracatinib
Type: synthetic organic

Targets:
1. ABL proto-oncogene 1, non-receptor tyrosine kinase [ABL1] (inhibitor, inhibition; pIC50 7.5; human; PMID 17064066)
2. LCK proto-oncogene, Src family tyrosine kinase [LCK] (inhibitor, inhibition; pIC50 8.4; human; PMID 17064066)
3. SRC proto-oncogene, non-receptor tyrosine kinase [SRC] (inhibitor, inhibition; pIC50 8.6; human; PMID 17064066)
4. YES proto-oncogene 1, Src family tyrosine kinase [YES1] (inhibitor, inhibition; pIC50 8.4; human; PMID 17064066)